Pathway figure: Human cytomegalovirus (HCMV) microRNA- (miRNA)-mediated reactivation from latency
Paper: Regulation of Latency and Reactivation by Human Cytomegalovirus miRNAs. Nicole L. Diggins, et al. Pathogens. 2021 Feb;10(2):200. PMC7918750, F4
Candidate Homo sapiens genes, from OCR of the figure and alias matching: EGFR, GAB1, EGR1

Caption: A model of Human cytomegalovirus (HCMV) microRNA- (miRNA)-mediated reactivation from latency. Reactivation from latency requires myeloid differentiation and attenuation of host cell signaling important for latency maintenance. HCMV miRNAs target multiple components of the Epidermal growth factor receptor (EGFR)/Mitogen activated protein kinase kinase (MEK)/Extracellular signal-regulated kinase (ERK) signaling pathway to interfere with UL138 expression. HCMV UL138 promotes EGFR signaling, which is critical for latency maintenance []. EGFR signaling through Early growth response-1 (EGR-1), in turn, promotes expression of HCMV UL138, creating a feed-forward loop []. Although miR-US22 is not expressed during latency, it may instead act to block EGFR signaling during the early steps of reactivation []. Furthermore, miR-US5-2 also inhibits a component of the EGFR pathway and may contribute to HCMV reactivation []. HCMV proteins are shown in green and HCMV miRNAs are shown in red.
